Feed Efficiency within a Pedigree Male Broiler Line: I. Highlight on Mitochondria
Proteomics of Breast Muscle Tissue Associated with the Phenotypic Expression of Feed Efficiency within a Pedigree Male Broiler Line: I. Highlight on Mitochondria. Byung-Whi Kong, et al. PLoS One. 2016;11(5):e0155679. PMC4887024, F5

Upstream regulators predicted to be activated in breast muscle (based on expression of downstream molecules) of high FE pedigree broilers shown in orange included progesterone, triiodothyronine (T3), insulin receptor (INSR), insulin-like growth factor receptor 1 (IGF1R), peroxisome proliferator-activated receptor alpha (PPARA), peroxisome proliferator-activated receptor alpha gamma coactivator 1-alpha (PGC1α) and nuclear factor, erythroid 2-like 2 (NFE2L2). Upstream regulators predicted to be inhibited in breast muscle of the high FE phenotype shown in blue include rapamycin-insensitive companion of target of rapamycin (RICTOR), serum response factor (SRF), and mitogen-activated protein kinase 4 (MAP4K4). Orange and blue arrows indicate activation or inhibition, respectively of downstream targets. Orange lines with a bar and the end indicate the downstream target molecule would be inhibited or down-regulated in the high FE phenotype. Blue lines with a bar at the end indicate that inhibition of downstream targets would be down-regulated or diminished in the high FE phenotype. Light green arrows indicate that the expression of a downstream molecule is inconsistent with literature based results in the Ingenuity Pathway Analysis program. Proteins up-regulated in the high FE phenotype are shown in red whereas down-regulated proteins are shown in green with the complete name and fold difference in expression shown in .

Candidate Homo sapiens genes, from OCR of the figure and alias matching: INSR, IDE, FABP4, RYR3, RAP1B, CTH, RICTOR, ACTA1, ALB, PAH, LDB3, PFKM, CKM, MAP4K4, SRF, GPX1, PSMD2, PPA2, NFE2L2, PSMB1, ARF1, PSMD1, PPIB, RPL30, RPL12, EIF4G2, SOD1
